MNXR187204: reaction in the MetaNetX namespace

Reaction: Chlorophyllide-e + H2O = 7-dihydroxy-bacteriochlorophyllide-c
Mass and charge balanced.

The same reaction in each source database:
- ModelSEED rxn46992: 7-dihydroxy-bacteriochlorophyllide-c = H2O + Chlorophyllide-e
